UDP-N-acetyl-6-(D-galactose-1-phospho)-D-glucosamine (cpd02887) in ModelSEED biochemistry

formula C23H35N3O25P3, charge -3, mass 846.0; SMILES CC(=O)N[C@H]1[C@@H](OP(=O)([O-])OP(=O)([O-])OC[C@H]2O[C@@H](n3ccc(=O)[nH]c3=O)[C@H](O)[C@@H]2O)O[C@H](COP(=O)([O-])O[C@H]2O[C@H](CO)[C@H](O)[C@H](O)[C@H]2O)[C@@H](O)[C@@H]1O; InChIKey PQKQKKAIMXCPIL-ABYJQTRASA-K

Synonyms: UDP-GlcNAc-P-Gal; UDP-N-acetyl-6-(alpha-D-galactose-1-phospho)-alpha-D-glucosamine

KEGG C04739; MetaCyc CPD-483; ChEBI 68560

Formed in:
- UDP-N-acetylglucosamine + UDP-galactose <=> H+ + UMP + UDP-N-acetyl-6-(D-galactose-1-phospho)-D-glucosamine (rxn00357, EC 2.7.8.18)
- UDP-N-acetylglucosamine + UDP-D-galactopyranose <=> H+ + UMP + UDP-N-acetyl-6-(D-galactose-1-phospho)-D-glucosamine (rxn40977, EC 2.7.8.18)